Masp2: innate immunity interactions
Curated in InnateDB. Organism: Mus musculus.

Complex of 291 interactors (physical association; G3bp1 rna, Mug1 rna, Sepsecs rna, Kif24 rna, Rtn3 rna, Tmem210 rna, Bpifb5 rna, Bcas1 rna, Mamld1 rna, 4933411K16Rik rna, Mfge8 rna, Tead3 rna, Cope rna, P4htm rna, Dnttip1 rna, Rab11fip2 rna, Dnajc10 rna, Src rna, Fbxo28 rna, Fstl4 rna, Mrpl15 rna, Zc3h10 rna, Mob3b rna, Mt4 rna, Bdkrb1 rna, Hmox1 rna, 6030452D12Rik rna, Ubr3 rna, Ikbke rna, Ctnna1 rna, Dcaf7 rna, Kndc1 rna, Camk1g rna, Dcaf5 rna, Hira rna, Ranbp2 rna, Kpnb1 rna, Mink1 rna, BC025446 rna, 1700019G17Rik rna, Ddx17 rna, Taar9 rna, Pgf rna, Mapk8ip2 rna, Rps2 rna, Slc25a4 rna, Chid1 rna, Slc25a1 rna, Pycrl rna, Tmprss3 rna, Gm6460 rna, Draxin rna, Tnxb rna, Fus rna, Rangap1 rna, Stk17b rna, Gtpbp6 rna, Fgfr4 rna, Miox rna, 2310061C15Rik rna, Tnrc6c rna, Nlrc5 rna, Epn1 rna, Dlst rna, Neu1 rna, Asb13 rna, Rere rna, Luc7l2 rna, Srsf1 rna, Ccnc rna, Ebf4 rna, Chd4 rna, Mknk2 rna, Hadh rna, Scarf2 rna, 2310036O22Rik rna, Acsf2 rna, Cxcr4 rna, Ddi2 rna, Mtch2 rna, Zfp692 rna, Ifngr2 rna, March6 rna, Rundc3a rna, Snhg3 rna, Kpna2 rna, Sox15 rna, BC005537 rna, Hdac10 rna, Pcsk7 rna, Npm3 rna, Pfkl rna, Gabarap rna, Serpina10 rna, Ddx51 rna, Sdk2 rna, Csnk1g2 rna, Pi4ka rna, Rnf115 rna, Sumo3 rna, Gnpat rna, Masp2 rna, Tbrg4 rna, Vamp2 rna, Sdf2l1 rna, Alg9 rna, Cth rna, Parvg rna, Tssk5 rna, Sh3rf1 rna, Zranb2 rna, Sec24c rna, Recql5 rna, Psmd6 rna, Parl rna, Rsl24d1 rna, Rnf5 rna, Mdn1 rna, Rab4b rna, Rexo1 rna, Thumpd3 rna, Atp13a2 rna, Pou2af1 rna, Timm23 rna, Chd3 rna, Tmbim6 rna, Ifrd2 rna, Srsf5 rna, Gnas rna, Smg5 rna, Hnrnpab rna, Mal rna, Pex19 rna, Srpr rna, Rnf4 rna, Olfr1163 rna, Traf2 rna, Bap1 rna, Aspa rna, Shisa5 rna, Acaca rna, Ddx50 rna, Olfr684 rna, Rbx1 rna, Coq6 rna, Dtnb rna, Eif4g1 rna, Morc2a rna, Opn5 rna, Anapc2 rna, Lrrc33 rna, Rabggtb rna, Pdia6 rna, Tcf3 rna, Glt8d1 rna, Wdr61 rna, Inhbb rna, Adnp2 rna, Ilf3 rna, Ubp1 rna, Ranbp3 rna, R3hdm1 rna, Mcm7 rna, Xrn2 rna, Hiat1 rna, Mcm4 rna, Pa2g4 rna, P2rx4 rna, Dand5 rna, Slc29a1 rna, Elovl1 rna, Ccna2 rna, Rbm38 rna, Dtymk rna, Appbp2 rna, ORF61 rna, Mef2d rna, Mkrn1 rna, Tkt rna, Ddx49 rna, Dgkz rna, Amy1 rna, Nat10 rna, Ankzf1 rna, Cabin1 rna, Ptp4a2 rna, Lactb2 rna, Pml rna, Imp3 rna, Polr2d rna, Bst2 rna, Emd rna, 2010204K13Rik rna, D4Wsu53e rna, Lrrc71 rna, Rcl1 rna, Arhgap23 rna, Ahcy rna, Bhlhe40 rna, Cyb5r1 rna, Bag3 rna, Ivns1abp rna, Lphn1 rna, Ak2 rna, Spcs3 rna, Tug1 rna, Nedd8 rna, B4galt1 rna, Pitpnm2 rna, 2410001C21Rik rna, Actc1 rna, Rasal1 rna, Rnf123 rna, TDPOZ1 rna, 1300001I01Rik rna, Xrcc6bp1 rna, Rer1 rna, Cyb5b rna, Pcnp rna, Stmn1 rna, Nup62 rna, Gna11 rna, Ncapd2 rna, Dpp7 rna, Vipas39 rna, Arfgap1 rna, Cd72 rna, Mll2 rna, Klhdc2 rna, Mll3 rna, Rmnd1 rna, 2810008D09Rik rna, Wdr77 rna, Slc35c2 rna, Tlk2 rna, Pdcd6 rna, Irf3 rna, Rgl2 rna, Rrnad1 rna, Clk1 rna, BC005624 rna, Zcchc17 rna, Fermt3 rna, Dync1li1 rna, Ing4 rna, Ace rna, Mettl22 rna, Tef rna, Dnaja3 rna, Pafah1b3 rna, Pdcd11 rna, Atp2a1 rna, Sall1 rna, Ctsa rna, Atg4d rna, Rbm6 rna, Slc25a12 rna, Psmb7 rna, Dctn2 rna, Ino80 rna, Chtop rna, Fbxl3 rna, Bmi1 rna, Csnk1d rna, Arl1 rna, Clcn4-2 rna, Tuba3a rna, Oxct1 rna, Trim25 rna, Tbc1d23 rna, Pnp rna, Mbtd1 rna, Trim11 rna, Akt3 rna, Kif1c rna, Prpsap1 rna, Smap2 rna, Larp1 rna, Olfr456 rna, Supt4h1 rna, Spata2 rna, Uhrf1bp1l rna, Sae1 rna). rna immunoprecipitation, B cell, spleen, PMID 23553835